RHEA:19429: [beta-adrenergic-receptor] kinase

Enzyme classification: EC 2.7.11.15, [beta-adrenergic-receptor] kinase
Equation: [beta-adrenergic receptor] + ATP = [beta-adrenergic receptor]-phosphate + ADP + H(+)
Left side:
- [beta-adrenergic receptor]: GENERIC:11222; reactive part hydroxy group (CHEBI:43176)
- ATP [ATP(4−)]: CHEBI:30616; formula C10H12N5O13P3, charge -4; SMILES Nc1ncnc2c1ncn2[C@@H]1O[C@H](COP(=O)([O-])OP(=O)([O-])OP(=O)([O-])[O-])[C@@H](O)[C@H]1O
Right side:
- [beta-adrenergic receptor]-phosphate: GENERIC:11223; reactive part phosphate group (CHEBI:68546)
- ADP [ADP(3−)]: CHEBI:456216; formula C10H12N5O10P2, charge -3; SMILES Nc1ncnc2c1ncn2[C@@H]1O[C@H](COP(=O)([O-])OP(=O)([O-])[O-])[C@@H](O)[C@H]1O
- H(+) [hydron]: CHEBI:15378; formula H, charge 1; SMILES [H+]
Reaction SMILES (left to right): *O[H].NC1=NC=NC2=C1N=CN2[C@@H]1O[C@H](COP(=O)([O-])OP(=O)([O-])OP(=O)([O-])[O-])[C@@H](O)[C@H]1O>>*OP(=O)([O-])[O-].NC1=NC=NC2=C1N=CN2[C@@H]1O[C@H](COP(=O)([O-])OP(=O)([O-])[O-])[C@@H](O)[C@H]1O.[H+]
Status: approved, chemically balanced.
Gene Ontology function: GO:0047696 beta-adrenergic receptor kinase activity
Cross-references: MetaCyc 2.7.11.15-RXN; KEGG R03274

Enzymes curated in Swiss-Prot (10 proteins, 6 organisms):
- Homo sapiens (Human): GRK2, G protein-coupled receptor kinase 2 (P25098; physiological direction left-to-right; experimental; PMID:19715378); GRK3, G protein-coupled receptor kinase 3 (P35626; physiological direction left-to-right; by similarity)
- Rattus norvegicus (Rat): Grk2, G protein-coupled receptor kinase 2 (P26817; physiological direction left-to-right; experimental; PMID:1403099); Grk3, G protein-coupled receptor kinase 3 (P26819; physiological direction left-to-right; experimental; PMID:1403099)
- Bos taurus (Bovine): GRK2, G protein-coupled receptor kinase 2 (P21146; physiological direction left-to-right; by similarity); GRK3, G protein-coupled receptor kinase 3 (P26818; physiological direction left-to-right; by similarity)
- Didelphis virginiana (North American opossum) (Didelphis marsupialis virginiana): GRK2, G protein-coupled receptor kinase 2 (O97627; physiological direction left-to-right; by similarity)
- Mesocricetus auratus (Golden hamster): GRK2, G protein-coupled receptor kinase 2 (Q64682; physiological direction left-to-right; by similarity)
- Mus musculus (Mouse): Grk3, G protein-coupled receptor kinase 3 (Q3UYH7; physiological direction left-to-right; by similarity); Grk2, G protein-coupled receptor kinase 2 (Q99MK8; physiological direction left-to-right; by similarity)

Literature: PMID:9349395, PMID:8394172, PMID:3036840
